Biosynthesis of unsaturated fatty acids in Corynebacterium striatum
Subsystem of iCstr1197FB23 (BioModels MODEL2304270003), a genome-scale metabolic model of Corynebacterium striatum. It holds 2 reactions and 2 genes.

1. Fatty-acid-CoA thioesterase (hexadecanoate), EC 3.1.2.2, 3.1.2.22
   H2O + Palmitoyl-CoA (n-C16:0CoA) -> CoA + H+ + Hexadecanoate (n-C16:0)  (default)
   Genes: I6J27_08755 or I6J27_05240
   Rhea 16645, 16646; KEGG R01274; MetaNetX MNXR99131

2. Fatty-acid-CoA thioesterase (octadecanoate), EC 3.1.2.2
   H2O + Stearoyl-CoA (n-C18:0CoA) -> CoA + H+ + Octadecanoate (n-C18:0)  (default)
   Genes: I6J27_08755
   Rhea 30139, 30140; KEGG R08174; MetaNetX MNXR99133